geranyl diphosphate 2-C-methyltransferase
EC 2.1.1.255
Class: Transferases > Transferring one-carbon groups > Methyltransferases
Systematic name: S-adenosyl-L-methionine:geranyl-diphosphate 2-C-methyltransferase
Also called: SCO7701; GPP methyltransferase; GPPMT; 2-methyl-GPP synthase; MGPPS; geranyl pyrophosphate methyltransferase

Reaction
  S-adenosyl-L-methionine + geranyl diphosphate = S-adenosyl-L-homocysteine + (E)-2-methylgeranyl diphosphate

Reactions in KEGG
  S-Adenosyl-L-methionine + Geranyl diphosphate <=> S-Adenosyl-L-homocysteine + (E)-2-Methylgeranyl diphosphate (R09940)

Substrates
  S-adenosyl-L-methionine; geranyl diphosphate

Products
  S-adenosyl-L-homocysteine; (E)-2-methylgeranyl diphosphate

Comment
  This enzyme, along with EC 4.2.3.118, 2-methylisoborneol synthase, produces 2-methylisoborneol, an odiferous compound produced by soil microorganisms with a strong earthy/musty odour.

Orthologs
  geranyl diphosphate 2-C-methyltransferase (gppmt, K16217)

History
  EC 2.1.1.255 created 2012

References
  Wang CM and Cane DE. Biochemistry and molecular genetics of the biosynthesis of the earthy odorant methylisoborneol in Streptomyces coelicolor. J Am Chem Soc 130:8908-9 (2008) PMID:18563898
  Ariyawutthiphan O et al. Crystallization and preliminary X-ray crystallographic study of a methyltransferase involved in 2-methylisoborneol biosynthesis in Streptomyces lasaliensis. Acta Crystallogr Sect F Struct Biol Cryst Commun 67:417-20 (2011) PMID:21393856
  Komatsu M et al. Identification and functional analysis of genes controlling biosynthesis of 2-methylisoborneol. Proc Natl Acad Sci U S A 105:7422-7 (2008) PMID:18492804
  Giglio S et al. Biosynthesis of 2-methylisoborneol in cyanobacteria. Environ Sci Technol 45:992-8 (2011) PMID:21174459
